gallate biosynthesis

Organisms with evidence: Arabidopsis thaliana, Juglans regia
Source: PlantCyc 17.0

Identifier: PWY-6707
Pathway class: Aromatic Compound Biosynthesis
Expected taxonomic range: Fungi; Viridiplantae; Bacteria
References: PMID 21279669, 11423141, 9325260, 15474568

Summary:
Gallate is an essential precursor for many plant secondary metabolites, particularly "hydrolyzable tannins such as gallo- and ellagitannins [PMID 11423141]. Both plants and fungi produce high concentrations of gallate [PMID 9325260], while bacteria are known to produce small amounts. An early intermediate of the shikimate pathway, 3-dehydroshikimate, has been implicated as a potential precursor for gallate synthesis in plants [PMID 15474568]. A careful study has revealed that gallate is formed from 3-dehydroshikimate by the action of shikimate dehydrogenase, a multifunctional enzyme that also catalyzes the reversible reduction of 3-dehydroshikimate to shikimate [PMID 21279669]. In the presence of NADPH the enzyme catalyzes reduction of 3-dehydroshikimate, and in the presence of NADP+ it catalyzes its oxidation to 3,5-didehydroshikimate, an unstable compound that undergoes a spontaeous and rapid rearrangement to gallate. This observation has been confirmed by several methods. Overexpression of cloned shikimate dehydrogenase from Juglans regia in Nicotiana tabacum resulted in increase of over 500% in the accumulation of gallate. In addition, shikimate dehydrogenase enzymes that were purified from several plants, as well as the bacterium E. coli, were shown to produce gallate in vitro [PMID 21279669].

Reaction steps:
1. 3-dehydroquinate <=> H2O + 3-dehydroshikimate (EC 4.2.1.10; 3-DEHYDROQUINATE-DEHYDRATASE-RXN)
   enzyme: dehydroquinate dehydratase [Arabidopsis thaliana], encoded by AT3G06350; evidence: PMID 16784230, 18633119, 18431481. Note: DHQ-SDH is a multifunctional enzyme. The enzyme atalyzes two consecutive reactions in the shikimate biosynthesis pathway, transforming 3-dehydroquinate (DQ) to 3-dehydroshikimate (DHS) and then to shikimate. In addition, the enzyme can catalyze the oxidation of 3-dehydroshikimate to 3,5-didehydroshikimate, which immidiately and spontaneously rearranges to form gallate [PMID 21279669]. The enzyme has been co-crystalized with a few different substrates to elucidate its structure and bifunctional behavior [PMID 16784230]. These studies reveal that the enzyme has a concave architecture that places the active sites for the two different enzymatic activities in a face-to-face arrangement. Two compounds associated with the first reaction DQ and DHS can be siphoned off into quinate metabolic pathways. While quinates may act as important anti-herbivory and cell wall precursor compounds, it is likley important for plants to maintain a constant flux through the shikimate pathway. The bifunctional nature of this enzyme may promote that outcome by creating a higher effective concentration of DHS at the shikimate dehydrogenase active site, thus reducing the tendency for DHS to exit the chorismate biosynthetic pathway. A series of single amino-acid change shikimate dehydrogenase active site mutants were tested in vitro to better understand this phenomenon [PMID 16784230]. The dehydroquinate dehydratase activity was not extensively characterized, but, when DQ was added to the DHQ-SDH crystal, it led to the formation of a Lys-241-dehydroshikimate Schiff base in the dehydroquinate dehydratase active site. This protein is localized to the cholorplast and may be present in the stroma. Studies on DHQ-SDH were performed using a truncated version of the protein lacking the first 88-amino acids of the full-length protein. They are predicted to serve as the N-terminal transit peptide directing this protein to the chloroplast [PMID 16784230].
2. 3-dehydroshikimate + NADP+ => 3,5-didehydroshikimate + NADPH + H+ (RXN-12131)
   enzyme: 3-dehydroshikimate dehydrogenase [Arabidopsis thaliana], encoded by AT3G06350; evidence: PMID 16784230, 18633119, 18431481. Note: DHQ-SDH is a multifunctional enzyme. The enzyme atalyzes two consecutive reactions in the shikimate biosynthesis pathway, transforming 3-dehydroquinate (DQ) to 3-dehydroshikimate (DHS) and then to shikimate. In addition, the enzyme can catalyze the oxidation of 3-dehydroshikimate to 3,5-didehydroshikimate, which immidiately and spontaneously rearranges to form gallate [PMID 21279669]. The enzyme has been co-crystalized with a few different substrates to elucidate its structure and bifunctional behavior [PMID 16784230]. These studies reveal that the enzyme has a concave architecture that places the active sites for the two different enzymatic activities in a face-to-face arrangement. Two compounds associated with the first reaction DQ and DHS can be siphoned off into quinate metabolic pathways. While quinates may act as important anti-herbivory and cell wall precursor compounds, it is likley important for plants to maintain a constant flux through the shikimate pathway. The bifunctional nature of this enzyme may promote that outcome by creating a higher effective concentration of DHS at the shikimate dehydrogenase active site, thus reducing the tendency for DHS to exit the chorismate biosynthetic pathway. A series of single amino-acid change shikimate dehydrogenase active site mutants were tested in vitro to better understand this phenomenon [PMID 16784230]. The dehydroquinate dehydratase activity was not extensively characterized, but, when DQ was added to the DHQ-SDH crystal, it led to the formation of a Lys-241-dehydroshikimate Schiff base in the dehydroquinate dehydratase active site. This protein is localized to the cholorplast and may be present in the stroma. Studies on DHQ-SDH were performed using a truncated version of the protein lacking the first 88-amino acids of the full-length protein. They are predicted to serve as the N-terminal transit peptide directing this protein to the chloroplast [PMID 16784230].
3. 3,5-didehydroshikimate => gallate (RXN-12132; spontaneous)

Genes (1): AT3G06350
